PKC group
Torpedo californica, Phospho.ELM

Substrates and sites (1):
- P02718: S381 DWQNDLKLRRSSSVGYISKAQ; S382 WQNDLKLRRSSSVGYISKAQE; S383 QNDLKLRRSSSVGYISKAQEY; PMID 3038884
